TRNA modification in Delftia acidovorans (strain DSM 14801 / SPH-1)

Class: tRNA modification

Member: tRNA-cytidine(32) 2-sulfurtransferase, gene ttcA (Daci_1247), UniProt A9BXV6, EC 2.8.1.-
  cytidine(32) in tRNA + S-sulfanyl-L-cysteinyl-[cysteine desulfurase] + AH2 + ATP => 2-thiocytidine(32) in tRNA + L-cysteinyl-[cysteine desulfurase] + A + AMP + diphosphate + H(+) [RHEA:57048]
  Cofactors: Mg(2+), [4Fe-4S] cluster
  Location: Cytoplasm
  Evidence for the pathway: by sequence model
